Comparative visualization of therapeutic approaches targeting endothelial Notch signaling in CVD
Integrating Inflammatory, Hemodynamic, and Metabolic Cues: Context-Dependent and Mechanosensitive Regulation of Endothelial Notch Signaling in Cardiovascular Disease. Genesis Aaliyah Campbell, et al. Cells. 2026 Apr;15(7). PMC13072051, F4

Comparative visualization of therapeutic approaches targeting endothelial Notch signaling in CVD. Global Notch pathway suppression (A), through early interventions using GSIs and broad receptor inhibition, disrupts physiological endothelial Notch signaling, subsequently leading to downstream effects of impaired junctional stability and systemic vascular toxicity. In the center image (B), ligand-selective modulative therapies, such as through DLL4- or JAG1-preferential biased targeting, allow partial perseveration of adaptive Notch signaling to be retained and further improved through localized endothelial stabilization; however, these strategies are limited due to incomplete specificity. While still conceptual and in development, precise context-dependent modulation of endothelial Notch signaling in CVD (C) represents a promising avenue to restore physiological laminar shear stress responsiveness and re-engage mechanosensitive Notch signaling without compromising non-inflamed vascular regions. This schematic is partially adapted from [10], with appropriate modifications to reflect endothelial Notch-specific signaling and therapeutic design. The lowercase ‘x’ denotes the site of TACE-mediated proteolytic cleavage in the Notch signaling pathway. Figure created with Biorender.com

Possible Homo sapiens genes, matched automatically to the figure's text: DLL4, JAG1, DLL1
